SynGO synapse annotation of Ube2m
Organism: Mus musculus
Type: Gene Ontology causal activity model
Rationale: Similar to ubiquitylation, neddylation requires three sequential reaction steps accomplished by the heterodimeric E1-activating enzyme NAE (Nedd8 activating enzyme), the conjugating enzyme Ubc12 and an as yet incompletely characterized set of E3 ligases (PMID:18793140). Figure 2: Inhibition of neddylation blocks spine maturation. shRNA knockdown of Ubc12 in DIV12 mouse hippocampal neurons strongly decreased dendritic spine density and increased the number of dendritic filopodia. Figure 2,3: knockdown of Ubc12 and using NAE inhibitor MLN-4924 (Fig. S2c & PMID:19360080) also reduced dendritic spine maturation. Figure 4: Neddylation is active in synapses, as demonstrated by live imaging experiments that quantified the rates of de novo growth and elimination of spines in mature cultured neurons (DIV19) treated for 8 h with vehicle or MLN-4924. Figure 6, 7: molecular characterization of PSD95 (DLG4) neddylation further confirms this process takes place at the postsynapse.. Experimental description: Results, Figure 2 legend: "DIV12 mouse hippocampal neurons were transfected with the indicated plasmids and treated with vehicle (dimethyl sulfoxide (DMSO)) or 1 uM MLN-4924" plasmids; " shRNA vectors targeting mouse Nedd8, Ubc12, and Rbx1, as well as a -shRNA control, were purchased from Sigma-Aldrich. Nedd8 (NM_008683) ... Ubc12 (NM_145578)"

Annotated activities:
1. activity of Ube2m [RNAi, cell-based assay, confocal microscopy, pharmacological assay: PMID 25581363]
   part of: regulation of postsynapse assembly (occurs in glutamatergic synapse (part of hippocampal formation)) [PMID 25581363]

Gene products: Ube2m